Organism: Homo sapiens
Source: DisGeNet, disease

Members (5):
AGT, COL1A1, SMAD3, TGFBR1, TGFBR2

Category: Aneurysm, Dissecting